A KEGG ortholog group

Pathways
Rap1 signaling pathway (map04015)

Diseases
Cataract (H01202)

Name of this ortholog: signal-induced proliferation-associated 1 like protein 3
KEGG ortholog K17703
Symbol: SIPA1L3, SPAL3

Genes in model organisms
Homo sapiens (human): SIPA1L3
Mus musculus (house mouse): Sipa1l3
Rattus norvegicus (rat): Sipa1l3
Danio rerio (zebrafish): sipa1l3

Cross-references
GO: 0005096

References
Greenlees R et al. Mutations in SIPA1L3 cause eye defects through disruption of cell polarity and cytoskeleton organization. Hum Mol Genet 24:5789-804 (2015) doi:10.1093/hmg/ddv298
